Organism: Homo sapiens

Ligands in cell-cell communication lists:
1. CD40LG (CD40 ligand): listed by CellChatDB (via LIANA), CellChatDB v2, Cellinker (via LIANA), ICELLNET (via LIANA), ICELLNET v2, LIANA consensus; CD40 signalling; secreted signaling; Cell adhesion; PMID 28676852, 22461623
2. THY1 (Thy-1 membrane glycoprotein): listed by CellChatDB (via LIANA), CellChatDB v2, CellPhoneDB (via LIANA), Cellinker (via LIANA), ICELLNET v2, LIANA consensus; THY1 signalling; cell-cell contact; Cell adhesion; PMID 15850796, 15004192
3. GP1BA (Platelet glycoprotein Ib alpha chain): listed by CellChatDB (via LIANA), CellChatDB v2, CellPhoneDB (via LIANA), Cellinker (via LIANA), LIANA consensus; GP1BA signalling; cell-cell contact
4. ICAM1 (Intercellular adhesion molecule 1): listed by CellChatDB (via LIANA), CellChatDB v2, Cellinker (via LIANA), LIANA consensus, OmniPath ligrecextra; ICAM signalling; cell-cell contact; KEGG: hsa04514; PMID 16252253, 11073102, 14507735, 9488691, 7642561, 11279101
5. ICAM2 (Intercellular adhesion molecule 2): listed by CellChatDB (via LIANA), CellChatDB v2, Cellinker (via LIANA), LIANA consensus, OmniPath ligrecextra; ICAM signalling; cell-cell contact; KEGG: hsa04514; PMID 15023143, 10352278, 9786897
6. C3 (Complement C3): listed by CellChatDB (via LIANA), CellChatDB v2, CellPhoneDB (via LIANA), Cellinker (via LIANA); COMPLEMENT signalling; secreted signaling; PMID 16234578
7. FCER2 (Low affinity immunoglobulin epsilon Fc receptor): listed by CellChatDB (via LIANA), CellChatDB v2, CellPhoneDB (via LIANA), LIANA consensus; CD23 signalling; cell-cell contact; PMID 7621072
8. JAM3 (Junctional adhesion molecule C): listed by CellChatDB (via LIANA), CellChatDB v2, CellPhoneDB (via LIANA), LIANA consensus; JAM signalling; cell-cell contact; KEGG: hsa04514; PMID 16118203
9. HP (Haptoglobin): listed by ICELLNET v2; Cell adhesion; PMID 8786317

Receptor: ITGAM+ITGB2